MNXR114655: cholest-4-en-3-one,reduced-[2Fe-2S]-ferredoxin:oxygen oxidoreductase [(25R)-26-hydroxycholest-4-en-3-one forming]

Reaction: 2 Reduced [2Fe-2S] ferredoxin + O2 + cholest-4-en-3-one = 2 Oxidized [2Fe-2S] ferredoxin + (25R)-3-oxocholest-4-en-26-ol + H2O
Not balanced or not checked.
EC numbers: 1.14.15.28 (cholest-4-en-3-one 26-monooxygenase [(25R)-3-oxocholest-4-en-26-oate forming])

The same reaction in each source database:
- KEGG R11358 (cholest-4-en-3-one,reduced-[2Fe-2S]-ferredoxin:oxygen oxidoreductase [(25R)-26-hydroxycholest-4-en-3-one forming]): Cholest-4-en-3-one + 2 Reduced [2Fe-2S] ferredoxin + Oxygen <=> (25R)-26-Hydroxycholest-4-en-3-one + 2 Oxidized [2Fe-2S] ferredoxin + H2O
